ModelSEED biochemistry: EC 1.7.9

3 reactions.

nitric oxide reductase (pseudoazurin, nitrous-oxide forming) (rxn23072): H2O + Nitrous oxide + 2 Oxidized-Pseudoazurins <=> 2 H+ + 2 NO + Reduced-Pseudoazurins. EC 1.7.9.-; MetaCyc RXN-12643; not balanced as written (CPDFORMERROR)
nitric oxide reductase (pseudoazurin, nitrous-oxide forming) (rxn23073): H2O + Nitrous oxide + 2 Oxidized-Pseudoazurins <=> 2 H+ + 2 NO + Reduced-Pseudoazurins. EC 1.7.9.-; MetaCyc RXN-12643; not balanced as written (CPDFORMERROR); obsolete duplicate of rxn23072
nitric oxide reductase (pseudoazurin, nitrous-oxide forming) (rxn47723): H2O + Nitrous oxide + 2 Oxidized-Pseudoazurins <=> 2 H+ + 2 NO + 2 Reduced-Pseudoazurins. EC 1.7.9.-; MetaCyc RXN-12643; not balanced as written (CPDFORMERROR)